A KEGG ortholog group

Pathways:
- Calcium signaling pathway (map04020)
- Neuroactive ligand-receptor interaction (map04080)
- Neuroactive ligand signaling (map04082)
- map04900 (map04900)

Functional classification:
- KEGG Orthology (KO) > Brite Hierarchies > Protein families: signaling and cellular processes > G protein-coupled receptors
- G protein-coupled receptors > Rhodopsin family > Peptide > Tachykinin

This ortholog is tachykinin receptor 2.
KEGG ortholog K04223
Symbol: TACR2

Genes in model organisms:
- Homo sapiens (human): TACR2
- Mus musculus (house mouse): Tacr2
- Rattus norvegicus (rat): Tacr2
- Danio rerio (zebrafish): tacr2

Cross-references:
- GO: 0004995

References:
- Cyr C et al. Cloning, expression of the human substance K receptor, and analysis of its role in mitogenesis. Ann N Y Acad Sci 632:426-7 (1991) PMID:1659297
